6-formylindolo(3,2-b)carbazole
Mus musculus, Comparative Toxicogenomics Database, MeSH C111855

6-formylindolo(3,2-b)carbazole results in increased expression of mRNA:
- Gjc1, Hyal2, Kcne5, Pecam1, Pmp22, Rab40b, Syne1, Tef, Umod (PMID 19799885)
- Atf4, Atp2a1, Atp2a2, Atp2a3, Ddit3, Hspa5, Nfe2l2, Ppp1r15a (PMID 27709270)
- Ahr, Ahrr, Il17a, Il22 (PMID 25203682)
- Cyp1a1, Cyp1b1, Fos (PMID 17020875)
- Ctnnb1, Nkx2-5 (PMID 29808276)
- Gclc, Hmox1 (PMID 34036678)
- Mitf, Tyr (PMID 34856342)
- Cxcl5 (PMID 28973351)
- Cyp1a2 (PMID 22491429)

6-formylindolo(3,2-b)carbazole results in increased expression of protein:
- Cd86, Il2ra (PMID 20350561)
- Foxp3, Il17a (PMID 25716673)
- Hspa5 (PMID 27709270)
- Icam1 (PMID 21097750)

6-formylindolo(3,2-b)carbazole results in increased activity of protein:
- Ahr (PMID 17020875)
- Cyp1a1 (PMID 19799885)
- Tyr (PMID 34856342)

6-formylindolo(3,2-b)carbazole results in increased secretion of protein:
- Il17a, Il22 (PMID 32911021)

6-formylindolo(3,2-b)carbazole results in increased phosphorylation of protein:
- Eif2s1 (PMID 27709270)

6-formylindolo(3,2-b)carbazole results in decreased expression of:
- Gata3 (PMID 22561122)

6-formylindolo(3,2-b)carbazole results in decreased expression of protein:
- Itgax (PMID 20350561)

6-formylindolo(3,2-b)carbazole results in decreased activity of protein:
- Stat6 (PMID 22561122)

Interactions in context:
- 6-formylindolo(3,2-b)carbazole binds to and results in increased activity of AHR protein (PMID 24194396, 25203682, 25716673)
- [6-formylindolo(3,2-b)carbazole binds to and results in increased activity of AHR protein] which results in increased expression of and results in increased secretion of IL17A protein (PMID 25203682)
- [6-formylindolo(3,2-b)carbazole binds to and results in increased activity of AHR protein] which results in increased expression of IL17A mRNA (PMID 25203682)
- [6-formylindolo(3,2-b)carbazole binds to and results in increased activity of AHR protein] which results in increased secretion of IL22 protein (PMID 25203682)
- 6-formylindolo(3,2-b)carbazole promotes the reaction [AHR protein results in increased expression of CYP1A1 mRNA] (PMID 17020875)
- 6-formylindolo(3,2-b)carbazole promotes the reaction [AHR protein results in increased expression of CYP1B1 mRNA] (PMID 17020875)
- 6-formylindolo(3,2-b)carbazole promotes the reaction [AHR protein results in increased expression of FOS mRNA] (PMID 17020875)
- 6-formylindolo(3,2-b)carbazole promotes the reaction [sodium arsenite promotes the reaction [deoxynivalenol results in increased expression of AHR mRNA]] (PMID 35381244)
- 6-formylindolo(3,2-b)carbazole promotes the reaction [sodium arsenite promotes the reaction [deoxynivalenol results in increased expression of AHR protein]] (PMID 35381244)
- AHR protein affects the reaction [6-formylindolo(3,2-b)carbazole promotes the reaction [Lipopolysaccharides results in increased expression of IL22 mRNA]] (PMID 35295139)
- AHR protein affects the reaction [6-formylindolo(3,2-b)carbazole results in increased activity of TYR protein] (PMID 34856342)
- AHR protein affects the reaction [6-formylindolo(3,2-b)carbazole results in increased expression of CTNNB1 mRNA] (PMID 34856342)
- AHR protein affects the reaction [6-formylindolo(3,2-b)carbazole results in increased expression of CYP1A1 mRNA] (PMID 27709270)
- AHR protein affects the reaction [6-formylindolo(3,2-b)carbazole results in increased expression of CYP1B1 mRNA] (PMID 27709270)
- AHR protein affects the reaction [6-formylindolo(3,2-b)carbazole results in increased expression of IL22 mRNA] (PMID 35295139)
- AHR protein affects the reaction [6-formylindolo(3,2-b)carbazole results in increased expression of MITF mRNA] (PMID 34856342)
- AHR protein affects the reaction [6-formylindolo(3,2-b)carbazole results in increased expression of TYR mRNA] (PMID 34856342)
- [Cadmium co-treated with 6-formylindolo(3,2-b)carbazole] results in increased expression of AHR mRNA (PMID 29808276)
- [furafylline results in decreased activity of CYP1A2 protein] promotes the reaction [6-formylindolo(3,2-b)carbazole results in increased activity of AHR protein] (PMID 22491429)
- [6-formylindolo(3,2-b)carbazole co-treated with Cadmium] results in increased expression of ARNT mRNA (PMID 29808276)
- 6-formylindolo(3,2-b)carbazole promotes the reaction [Dextran Sulfate results in increased expression of ATG5 mRNA] (PMID 31676321)
- 6-formylindolo(3,2-b)carbazole promotes the reaction [sodium arsenite promotes the reaction [deoxynivalenol results in increased expression of ATG5 mRNA]] (PMID 35381244)
- 6-formylindolo(3,2-b)carbazole promotes the reaction [sodium arsenite promotes the reaction [deoxynivalenol results in increased expression of ATG5 protein]] (PMID 35381244)
- 6-formylindolo(3,2-b)carbazole promotes the reaction [Dextran Sulfate results in increased expression of ATG7 mRNA] (PMID 31676321)
- 6-formylindolo(3,2-b)carbazole promotes the reaction [sodium arsenite promotes the reaction [deoxynivalenol results in increased expression of BECN1 mRNA]] (PMID 35381244)
- [Dextran Sulfate co-treated with 6-formylindolo(3,2-b)carbazole] results in increased expression of BECN1 protein (PMID 31676321)
- 6-formylindolo(3,2-b)carbazole inhibits the reaction [Dextran Sulfate results in increased cleavage of CASP3 protein] (PMID 31676321)
- 6-formylindolo(3,2-b)carbazole inhibits the reaction [Dextran Sulfate results in increased expression of CDX2 protein] (PMID 29680209)
- 6-formylindolo(3,2-b)carbazole inhibits the reaction [sodium arsenite promotes the reaction [deoxynivalenol results in decreased expression of CLDN1 mRNA]] (PMID 35381244)
- 6-formylindolo(3,2-b)carbazole inhibits the reaction [sodium arsenite promotes the reaction [deoxynivalenol results in decreased expression of CLDN1 protein]] (PMID 35381244)
- 6-formylindolo(3,2-b)carbazole inhibits the reaction [Dextran Sulfate results in increased expression of CLDN2 mRNA] (PMID 29680209)
- 6-formylindolo(3,2-b)carbazole inhibits the reaction [Dextran Sulfate results in increased expression of CLDN2 protein] (PMID 29680209)
- [6-formylindolo(3,2-b)carbazole co-treated with Cadmium] results in increased expression of CTNNB1 mRNA (PMID 29808276)
- IL1B protein promotes the reaction [6-formylindolo(3,2-b)carbazole results in increased expression of CXCL5 mRNA] (PMID 28973351)
- 2-methyl-2H-pyrazole-3-carboxylic acid (2-methyl-4-o-tolylazophenyl)amide inhibits the reaction [6-formylindolo(3,2-b)carbazole results in increased activity of CYP1A1 protein] (PMID 30793600)
- 6-formylindolo(3,2-b)carbazole inhibits the reaction [Dextran Sulfate results in decreased expression of CYP1A1 mRNA] (PMID 29680209)
- 6-formylindolo(3,2-b)carbazole inhibits the reaction [Dextran Sulfate results in decreased expression of CYP1A1 protein] (PMID 29680209)
- 6-formylindolo(3,2-b)carbazole promotes the reaction [sodium arsenite promotes the reaction [deoxynivalenol results in increased expression of CYP1A1 mRNA]] (PMID 35381244)
- [Acetylcysteine co-treated with 2-methyl-2H-pyrazole-3-carboxylic acid (2-methyl-4-o-tolylazophenyl)amide] inhibits the reaction [6-formylindolo(3,2-b)carbazole results in increased activity of CYP1A1 protein] (PMID 30793600)
- Acetylcysteine promotes the reaction [6-formylindolo(3,2-b)carbazole results in increased activity of CYP1A1 protein] (PMID 29975444)
- [Buthionine Sulfoximine co-treated with 2-methyl-2H-pyrazole-3-carboxylic acid (2-methyl-4-o-tolylazophenyl)amide] inhibits the reaction [6-formylindolo(3,2-b)carbazole results in increased activity of CYP1A1 protein] (PMID 30793600)
- Buthionine Sulfoximine inhibits the reaction [6-formylindolo(3,2-b)carbazole results in increased activity of CYP1A1 protein] (PMID 29975444)
- octylmethoxycinnamate promotes the reaction [6-formylindolo(3,2-b)carbazole results in increased expression of CYP1A1 mRNA] (PMID 32603427)
- octylmethoxycinnamate promotes the reaction [6-formylindolo(3,2-b)carbazole results in increased expression of CYP1B1 mRNA] (PMID 32603427)
- Acetylcysteine inhibits the reaction [6-formylindolo(3,2-b)carbazole results in increased phosphorylation of EIF2S1 protein] (PMID 27709270)
- 2-methyl-2H-pyrazole-3-carboxylic acid (2-methyl-4-o-tolylazophenyl)amide inhibits the reaction [6-formylindolo(3,2-b)carbazole results in increased expression of GCLC mRNA] (PMID 34036678)
- Acetylcysteine inhibits the reaction [6-formylindolo(3,2-b)carbazole results in increased expression of GCLC mRNA] (PMID 34036678)
- Buthionine Sulfoximine promotes the reaction [6-formylindolo(3,2-b)carbazole results in increased expression of GCLC mRNA] (PMID 34036678)
- [6-formylindolo(3,2-b)carbazole co-treated with Cadmium] results in increased expression of GSK3B mRNA (PMID 29808276)
- [6-formylindolo(3,2-b)carbazole co-treated with Buthionine Sulfoximine] results in increased expression of HMOX1 mRNA (PMID 34036678)
- Acetylcysteine inhibits the reaction [6-formylindolo(3,2-b)carbazole results in increased expression of HMOX1 mRNA] (PMID 34036678)
- 6-formylindolo(3,2-b)carbazole inhibits the reaction [Dextran Sulfate results in increased expression of HNF1A protein] (PMID 29680209)
- 6-formylindolo(3,2-b)carbazole inhibits the reaction [sodium arsenite promotes the reaction [deoxynivalenol results in increased expression of IL1B mRNA]] (PMID 35381244)
- 2-methyl-2H-pyrazole-3-carboxylic acid (2-methyl-4-o-tolylazophenyl)amide promotes the reaction [6-formylindolo(3,2-b)carbazole results in increased secretion of IL22 protein] (PMID 32911021)
- 6-formylindolo(3,2-b)carbazole promotes the reaction [Lipopolysaccharides results in increased expression of IL22 mRNA] (PMID 35295139)
- 6-formylindolo(3,2-b)carbazole promotes the reaction [Tetrachlorodibenzodioxin results in increased expression of IL22 mRNA] (PMID 35295139)
- RELA protein affects the reaction [6-formylindolo(3,2-b)carbazole promotes the reaction [Lipopolysaccharides results in increased expression of IL22 mRNA]] (PMID 35295139)
- RELA protein affects the reaction [6-formylindolo(3,2-b)carbazole results in increased expression of IL22 mRNA] (PMID 35295139)
- RELB protein affects the reaction [6-formylindolo(3,2-b)carbazole promotes the reaction [Lipopolysaccharides results in increased expression of IL22 mRNA]] (PMID 35295139)
- RELB protein affects the reaction [6-formylindolo(3,2-b)carbazole results in increased expression of IL22 mRNA] (PMID 35295139)
- 6-formylindolo(3,2-b)carbazole inhibits the reaction [Dextran Sulfate results in increased expression of IL6 mRNA] (PMID 29680209)
- 6-formylindolo(3,2-b)carbazole inhibits the reaction [sodium arsenite promotes the reaction [deoxynivalenol results in increased expression of IL6 mRNA]] (PMID 35381244)
- 6-formylindolo(3,2-b)carbazole promotes the reaction [sodium arsenite promotes the reaction [deoxynivalenol results in increased expression of MAP1LC3B mRNA]] (PMID 35381244)
- [Dextran Sulfate co-treated with 6-formylindolo(3,2-b)carbazole] results in increased expression of and results in increased lipidation of MAP1LC3B protein (PMID 31676321)
- 6-formylindolo(3,2-b)carbazole inhibits the reaction [Dextran Sulfate results in increased activity of MPO protein] (PMID 31676321)
- [6-formylindolo(3,2-b)carbazole co-treated with 2-methyl-2H-pyrazole-3-carboxylic acid (2-methyl-4-o-tolylazophenyl)amide] results in decreased expression of NFE2L2 mRNA (PMID 34036678)
- [6-formylindolo(3,2-b)carbazole co-treated with Acetylcysteine] results in decreased expression of NFE2L2 mRNA (PMID 34036678)
- [6-formylindolo(3,2-b)carbazole co-treated with Buthionine Sulfoximine] results in increased expression of NFE2L2 mRNA (PMID 34036678)
- [6-formylindolo(3,2-b)carbazole co-treated with Cadmium] results in increased expression of NKX2-5 mRNA (PMID 29808276)
- 6-formylindolo(3,2-b)carbazole inhibits the reaction [sodium arsenite promotes the reaction [deoxynivalenol results in decreased expression of OCLN mRNA]] (PMID 35381244)
- [Dextran Sulfate co-treated with 6-formylindolo(3,2-b)carbazole] results in decreased expression of SQSTM1 protein (PMID 31676321)
- 6-formylindolo(3,2-b)carbazole inhibits the reaction [sodium arsenite promotes the reaction [deoxynivalenol results in decreased expression of TJP1 mRNA]] (PMID 35381244)
- 6-formylindolo(3,2-b)carbazole inhibits the reaction [sodium arsenite promotes the reaction [deoxynivalenol results in decreased expression of TJP1 protein]] (PMID 35381244)
- 6-formylindolo(3,2-b)carbazole inhibits the reaction [sodium arsenite promotes the reaction [deoxynivalenol results in increased expression of TNF mRNA]] (PMID 35381244)
- [Acetylcysteine co-treated with 6-formylindolo(3,2-b)carbazole] results in increased activity of TYR protein (PMID 34856342)
- diphenyleneiodonium promotes the reaction [6-formylindolo(3,2-b)carbazole results in increased activity of TYR protein] (PMID 34856342)

Effects on cell and tissue processes:
- 6-formylindolo(3,2-b)carbazole results in increased apoptotic process, in Bone Marrow, Cells, Cultured (PMID 27709270)
- 6-formylindolo(3,2-b)carbazole results in decreased ATP biosynthetic process, in Mast Cells, Mitochondria (PMID 27709270)
- 6-formylindolo(3,2-b)carbazole affects calcium ion homeostasis, in Bone Marrow, Cells, Cultured (PMID 27709270)
- 2-aminoethyl diphenylborinate inhibits the reaction [6-formylindolo(3,2-b)carbazole promotes the reaction [Thapsigargin results in increased calcium ion transport into cytosol]], in Bone Marrow, Cells, Cultured (PMID 27709270)
- 6-formylindolo(3,2-b)carbazole promotes the reaction [Thapsigargin results in increased calcium ion transport into cytosol], in Bone Marrow, Cells, Cultured (PMID 27709270)
- Acetylcysteine inhibits the reaction [6-formylindolo(3,2-b)carbazole promotes the reaction [Thapsigargin results in increased calcium ion transport into cytosol]], in Bone Marrow, Cells, Cultured (PMID 27709270)
- [6-formylindolo(3,2-b)carbazole co-treated with diphenyleneiodonium] results in decreased cellular metabolic process, in Skin, Cell Line, Tumor (PMID 34856342)
- 6-formylindolo(3,2-b)carbazole results in increased cellular response to UV-A, in Skin (PMID 25431849)
- 6-formylindolo(3,2-b)carbazole results in decreased glutathione biosynthetic process, in Bone Marrow, Cells, Cultured (PMID 27709270)
- [Buthionine Sulfoximine co-treated with 6-formylindolo(3,2-b)carbazole] results in decreased glutathione biosynthetic process, in Liver, Microsomes (PMID 29975444)
- 6-formylindolo(3,2-b)carbazole affects glutathione metabolic process, in Skin, Cell Line, Tumor (PMID 34856342)
- [6-formylindolo(3,2-b)carbazole affects glutathione metabolic process] which results in decreased abundance of Glutathione, in Skin, Cell Line, Tumor (PMID 34856342)
- 6-formylindolo(3,2-b)carbazole inhibits the reaction [[Acetylcysteine affects glutathione metabolic process] which results in increased abundance of Glutathione], in Skin, Cell Line, Tumor (PMID 34856342)
- 6-formylindolo(3,2-b)carbazole inhibits the reaction [Dextran Sulfate results in increased inflammatory response], in Colon (PMID 29680209)
- [6-formylindolo(3,2-b)carbazole binds to and results in increased activity of AHR protein] which results in increased interleukin-17 production, in Th17 Cells (PMID 25203682)
- [6-formylindolo(3,2-b)carbazole binds to and results in increased activity of AHR protein] which results in increased interleukin-22 production, in Th17 Cells (PMID 25203682)
- 6-formylindolo(3,2-b)carbazole affects melanin metabolic process, in Skin, Cell Line, Tumor (PMID 34856342)
- [6-formylindolo(3,2-b)carbazole affects melanin metabolic process] which results in increased abundance of Melanins, in Skin, Cell Line, Tumor (PMID 34856342)
- [Acetylcysteine co-treated with 6-formylindolo(3,2-b)carbazole] affects melanin metabolic process, in Skin, Cell Line, Tumor (PMID 34856342)
- [[Acetylcysteine co-treated with 6-formylindolo(3,2-b)carbazole] affects melanin metabolic process] which results in increased abundance of Melanins, in Skin, Cell Line, Tumor (PMID 34856342)
- AHR protein affects the reaction [[6-formylindolo(3,2-b)carbazole affects melanin metabolic process] which results in increased abundance of Melanins], in Skin, Cell Line, Tumor (PMID 34856342)
- [diphenyleneiodonium co-treated with 6-formylindolo(3,2-b)carbazole] affects melanin metabolic process, in Skin, Cell Line, Tumor (PMID 34856342)
- [[diphenyleneiodonium co-treated with 6-formylindolo(3,2-b)carbazole] affects melanin metabolic process] which results in increased abundance of Melanins, in Skin, Cell Line, Tumor (PMID 34856342)
- diphenyleneiodonium promotes the reaction [[6-formylindolo(3,2-b)carbazole affects melanin metabolic process] which results in increased abundance of Melanins], in Skin, Cell Line, Tumor (PMID 34856342)
- 6-formylindolo(3,2-b)carbazole affects positive regulation of cell population proliferation, in Hepatocytes, Cell Line, Tumor (PMID 28289825)
- CYP1A1 protein inhibits the reaction [6-formylindolo(3,2-b)carbazole results in increased positive regulation of cell population proliferation], in Hepatocytes, Cell Line, Tumor (PMID 28289825)
- 6-formylindolo(3,2-b)carbazole results in increased positive regulation of cell volume, in Myocytes, Cardiac (PMID 29808276)
- 6-formylindolo(3,2-b)carbazole results in increased positive regulation of T-helper 17 cell differentiation, in Spleen, T-Lymphocytes, Helper-Inducer (PMID 25716673)
- 6-formylindolo(3,2-b)carbazole results in increased positive regulation of T-helper 17 cell lineage commitment, in T-Lymphocytes, Helper-Inducer, Cells, Cultured (PMID 30611761)
- 6-formylindolo(3,2-b)carbazole results in increased reactive oxygen species biosynthetic process, in Bone Marrow, Cells, Cultured (PMID 27709270)
- 6-formylindolo(3,2-b)carbazole results in increased reactive oxygen species biosynthetic process, in Mast Cells (PMID 27709270)
- AHR protein affects the reaction [6-formylindolo(3,2-b)carbazole results in increased reactive oxygen species biosynthetic process], in Bone Marrow, Cells, Cultured (PMID 27709270)
- PTPN11 protein affects the reaction [6-formylindolo(3,2-b)carbazole results in increased reactive oxygen species biosynthetic process], in Mast Cells, Mitochondria (PMID 27709270)
- 6-formylindolo(3,2-b)carbazole affects reactive oxygen species metabolic process, in Skin, Cell Line, Tumor (PMID 34856342)
- [6-formylindolo(3,2-b)carbazole affects reactive oxygen species metabolic process] which results in increased abundance of Reactive Oxygen Species, in Skin, Cell Line, Tumor (PMID 34856342)
- 6-formylindolo(3,2-b)carbazole inhibits the reaction [[diphenyleneiodonium affects reactive oxygen species metabolic process] which results in decreased abundance of Reactive Oxygen Species], in Skin, Cell Line, Tumor (PMID 34856342)
- 6-formylindolo(3,2-b)carbazole affects regulation of mitochondrial membrane potential, in Mast Cells (PMID 27709270)
- PTPN11 protein inhibits the reaction [6-formylindolo(3,2-b)carbazole affects regulation of mitochondrial membrane potential], in Mast Cells (PMID 27709270)
- [2-methyl-2H-pyrazole-3-carboxylic acid (2-methyl-4-o-tolylazophenyl)amide co-treated with Acetylcysteine co-treated with 6-formylindolo(3,2-b)carbazole] affects T cell homeostasis, in Lymphocytes (PMID 34036678)
- [2-methyl-2H-pyrazole-3-carboxylic acid (2-methyl-4-o-tolylazophenyl)amide co-treated with Buthionine Sulfoximine co-treated with 6-formylindolo(3,2-b)carbazole] affects T cell homeostasis, in Lymphocytes (PMID 34036678)
- 6-formylindolo(3,2-b)carbazole affects T cell homeostasis, in Lymphocytes (PMID 34036678)
